MNXR109099: reaction in the MetaNetX namespace

Reaction: Reduced acceptor (MNXM1102419) + 7alpha-hydroxyandrost-4-ene-3,17-dione (MNXM6138) = 7alpha -hydroxytestosterone (MNXM739509) + Acceptor (MNXM8975)
Not balanced or not checked.
Compounds:
- Reduced acceptor (MNXM1102419; keggC:C00030)
- 7alpha-hydroxyandrost-4-ene-3,17-dione (MNXM6138; chebi:27768), C19H26O3, charge 0, SMILES C[C@]12CCC(=O)C=C1C[C@@H](O)[C@@H]1[C@@H]2CC[C@]2(C)C(=O)CC[C@@H]12
- 7alpha -hydroxytestosterone (MNXM739509; chebi:2295), C19H28O3, charge 0, SMILES C[C@]12CC[C@H]3[C@@H]([C@H](O)CC4=CC(=O)CC[C@@]43C)[C@@H]1CC[C@@H]2O
- Acceptor (MNXM8975; keggC:C00028)

The same reaction in each source database:
- KEGG R04760: 7alpha-Hydroxytestosterone + Acceptor <=> 7alpha-Hydroxyandrost-4-ene-3,17-dione + Reduced acceptor
